Curated chemical-gene interactions, Comparative Toxicogenomics Database (part 38 of 50)
Organism: Mus musculus

- necrostatin-1 inhibits the reaction [[triptolide co-treated with the compound] affects bile acid metabolic process], in Serum (PMID 30633930)
- necrostatin-1 inhibits the reaction [[[triptolide co-treated with the compound] affects bile acid metabolic process] which results in increased secretion of Bile Acids and Salts], in Serum (PMID 30633930)
- obeticholic acid inhibits the reaction [[[triptolide co-treated with the compound] results in increased bile acid metabolic process] which results in increased abundance of Bile Acids and Salts], in Serum (PMID 36328986)
- [triptolide co-treated with the compound] affects bile acid metabolic process, in Serum (PMID 30633930)
- [[triptolide co-treated with the compound] affects bile acid metabolic process] which results in increased secretion of Bile Acids and Salts, in Serum (PMID 30633930)
- [triptolide co-treated with the compound] results in increased bile acid metabolic process, in Serum (PMID 36328986)
- [[triptolide co-treated with the compound] results in increased bile acid metabolic process] which results in increased abundance of Bile Acids and Salts, in Serum (PMID 36328986)
- [[triptolide co-treated with the compound] results in increased bile acid metabolic process] which results in increased abundance of hyodeoxycholic acid, in Serum (PMID 36328986)
- [[triptolide co-treated with the compound] results in increased bile acid metabolic process] which results in increased abundance of muricholic acid, in Serum (PMID 36328986)
- [[triptolide co-treated with the compound] results in increased bile acid metabolic process] which results in increased abundance of Taurochenodeoxycholic Acid, in Serum (PMID 36328986)
- [[triptolide co-treated with the compound] results in increased bile acid metabolic process] which results in increased abundance of Taurocholic Acid, in Serum (PMID 36328986)
- [[triptolide co-treated with the compound] results in increased bile acid metabolic process] which results in increased abundance of Taurodeoxycholic Acid, in Serum (PMID 36328986)
- [[triptolide co-treated with the compound] results in increased bile acid metabolic process] which results in increased abundance of ursodoxicoltaurine, in Serum (PMID 36328986)
- [Doxorubicin results in increased biological process involved in symbiotic interaction] which results in increased abundance of the compound, in Serum (PMID 32068018)
- [Doxorubicin results in increased biological process involved in symbiotic interaction] which results in increased abundance of the compound, in Feces (PMID 32068018)
- Nanotubes, Carbon promotes the reaction [[Doxorubicin results in increased biological process involved in symbiotic interaction] which results in increased abundance of the compound], in Serum (PMID 32068018)
- Nanotubes, Carbon promotes the reaction [[Doxorubicin results in increased biological process involved in symbiotic interaction] which results in increased abundance of the compound], in Feces (PMID 32068018)
- [Vancomycin co-treated with Neomycin co-treated with Cilastatin, Imipenem Drug Combination] inhibits the reaction [[Doxorubicin results in increased biological process involved in symbiotic interaction] which results in increased abundance of the compound], in Feces (PMID 32068018)
- [Vancomycin co-treated with Neomycin co-treated with Cilastatin, Imipenem Drug Combination] inhibits the reaction [[Doxorubicin results in increased biological process involved in symbiotic interaction] which results in increased abundance of the compound], in Serum (PMID 32068018)
- [Vancomycin co-treated with Neomycin co-treated with Cilastatin, Imipenem Drug Combination] inhibits the reaction [Nanotubes, Carbon promotes the reaction [[Doxorubicin results in increased biological process involved in symbiotic interaction] which results in increased abundance of the compound]], in Feces (PMID 32068018)
- [Vancomycin co-treated with Neomycin co-treated with Cilastatin, Imipenem Drug Combination] inhibits the reaction [Nanotubes, Carbon promotes the reaction [[Doxorubicin results in increased biological process involved in symbiotic interaction] which results in increased abundance of the compound]], in Serum (PMID 32068018)
- F3 protein promotes the reaction [[Monocrotaline co-treated with the compound] results in increased blood coagulation, fibrin clot formation], in Liver (PMID 22407844)
- [Monocrotaline co-treated with the compound] results in increased blood coagulation, fibrin clot formation, in Liver (PMID 22407844)
- ganoderic acid A inhibits the reaction [the compound results in decreased bone mineralization], in Skull, Osteoblasts, Cell Line, Transformed (PMID 39111524)
- the compound results in decreased bone mineralization, in Skull, Osteoblasts, Cell Line, Transformed (PMID 39111524)
- harpagoside inhibits the reaction [the compound results in increased bone resorption], in Femur (PMID 26308264)
- the compound results in increased bone resorption, in Femur (PMID 26308264)
- harpagoside inhibits the reaction [the compound results in decreased bone trabecula formation], in Femur (PMID 26308264)
- the compound results in decreased bone trabecula formation, in Femur (PMID 26308264)
- [the compound co-treated with formononetin] results in increased cAMP biosynthetic process, in Bone Marrow, Macrophages (PMID 37269934)
- Clopidogrel inhibits the reaction [the compound results in increased cell aggregation], in Lung (PMID 30537341)
- the compound results in increased cell aggregation, in Lung (PMID 30537341)
- 2-(4-morpholinyl)-8-phenyl-4H-1-benzopyran-4-one inhibits the reaction [the compound results in increased cell-cell signaling via exosome], in Lung, Telocytes, Cell Line, Transformed (PMID 34978009)
- the compound results in increased cell-cell signaling via exosome, in Lung, Telocytes, Cell Line, Transformed (PMID 34978009)
- 1,2-dioleoyl-sn-glycero-3-phosphoglycerol promotes the reaction [[the compound results in increased susceptibility to Silicon Dioxide] which results in increased cell death], in Bone Marrow, Macrophages, Cells, Cultured (PMID 36860548)
- 2-(3-benzoyl)-4-hydroxy-1,1-dioxo-2H-1,2-benzothiazine-2-yl-1-phenylethanone inhibits the reaction [the compound results in increased cell death], in Macrophages, Cell Line (PMID 27523796)
- 2-(3-benzoyl)-4-hydroxy-1,1-dioxo-2H-1,2-benzothiazine-2-yl-1-phenylethanone inhibits the reaction [the compound results in increased cell death], in Spleen (PMID 27523796)
- 3-beta-(2-(diethylamino)ethoxy)androst-5-en-17-one inhibits the reaction [[the compound results in increased susceptibility to Silicon Dioxide] which results in increased cell death], in Bone Marrow, Macrophages, Cells, Cultured (PMID 36860548)
- Carbenoxolone inhibits the reaction [the compound results in increased cell death], in Macrophages, Cell Line (PMID 27523796)
- HSD11B1 protein affects the reaction [the compound results in increased cell death], in Macrophages, Cell Line (PMID 27523796)
- the compound results in increased cell death, in Macrophages, Cell Line (PMID 17328244, 27523796)
- the compound results in increased cell death, in Brain, Cell Line (PMID 25576658)
- the compound results in increased cell death, in Embryo, Mammalian, Mesencephalon, Cells, Cultured (PMID 24991814)
- the compound results in increased cell death, in Bone Marrow, Mast Cells, Cells, Cultured (PMID 24453940)
- the compound results in increased cell death, in Spleen (PMID 27523796)
- [the compound results in increased susceptibility to Silicon Dioxide] which results in increased cell death, in Bone Marrow, Macrophages, Cells, Cultured (PMID 36860548)
- MYD88 protein affects the reaction [TNFAIP3 protein affects the reaction [the compound results in increased cell death]], in Bone Marrow, Mast Cells, Cells, Cultured (PMID 24453940)
- Resveratrol inhibits the reaction [the compound results in increased cell death], in Brain, Cell Line (PMID 25576658)
- salvianolic acid B inhibits the reaction [the compound results in increased cell death], in Embryo, Mammalian, Mesencephalon, Cells, Cultured (PMID 24991814)
- Sulindac inhibits the reaction [the compound results in increased cell death], in Macrophages, Cell Line (PMID 17328244)
- TNFAIP3 protein affects the reaction [the compound results in increased cell death], in Bone Marrow, Mast Cells, Cells, Cultured (PMID 24453940)
- zinc protoporphyrin inhibits the reaction [2-(3-benzoyl)-4-hydroxy-1,1-dioxo-2H-1,2-benzothiazine-2-yl-1-phenylethanone inhibits the reaction [the compound results in increased cell death]], in Macrophages, Cell Line (PMID 27523796)
- zinc protoporphyrin inhibits the reaction [Carbenoxolone inhibits the reaction [the compound results in increased cell death]], in Macrophages, Cell Line (PMID 27523796)
- the compound results in decreased cell growth, in RAW 264.7 Cells (PMID 30261164)
- sesamol inhibits the reaction [the compound results in decreased cell growth], in RAW 264.7 Cells (PMID 30261164)
- zinc protoporphyrin inhibits the reaction [sesamol inhibits the reaction [the compound results in decreased cell growth]], in RAW 264.7 Cells (PMID 30261164)
- the compound results in increased cell maturation, in Bone Marrow, Dendritic Cells, Cells, Cultured (PMID 27311643)
- Dexamethasone inhibits the reaction [the compound results in increased cell migration], in RAW 264.7 Cells (PMID 33157413)
- [kaempferol-3-O-rutinoside co-treated with VEGFC protein] inhibits the reaction [the compound results in increased cell migration], in RAW 264.7 Cells (PMID 33157413)
- kaempferol-3-O-rutinoside promotes the reaction [VEGFC protein inhibits the reaction [the compound results in increased cell migration]], in RAW 264.7 Cells (PMID 33157413)
- the compound results in increased cell migration, in Lung, Blood Platelets (PMID 30537341)
- the compound results in increased cell migration, in Lung, Leukocytes (PMID 30537341)
- the compound results in increased cell migration, in RAW 264.7 Cells (PMID 33157413)
- VEGFC protein inhibits the reaction [the compound results in increased cell migration], in RAW 264.7 Cells (PMID 33157413)
- Acetylcysteine inhibits the reaction [azoxystrobin inhibits the reaction [the compound results in increased cell population proliferation]], in Spleen, Cells (PMID 33226166)
- Acetylcysteine inhibits the reaction [iprodione inhibits the reaction [the compound results in increased cell population proliferation]], in Spleen, Cells (PMID 33226166)
- argemone oil inhibits the reaction [the compound results in increased cell population proliferation], in B-Lymphocytes (PMID 29655912)
- aristolochic acid I promotes the reaction [[the compound co-treated with IFNG protein] results in decreased cell population proliferation], in Kidney, Mesangial Cells, Cell Line (PMID 24412304)
- azoxystrobin inhibits the reaction [the compound results in increased cell population proliferation], in Spleen, Cells (PMID 33226166)
- ganoderic acid A inhibits the reaction [the compound results in decreased cell population proliferation], in Skull, Osteoblasts, Cell Line, Transformed (PMID 39111524)
- iprodione inhibits the reaction [the compound results in increased cell population proliferation], in Spleen, Cells (PMID 33226166)
- [the compound co-treated with IFNG protein] results in decreased cell population proliferation, in Kidney, Mesangial Cells, Cell Line (PMID 24412304)
- the compound results in decreased cell population proliferation, in Skull, Osteoblasts, Cell Line, Transformed (PMID 39111524)
- the compound results in increased cell population proliferation, in Spleen, Cells, Cultured (PMID 26706697)
- the compound results in increased cell population proliferation, in Spleen, B-Lymphocytes, Cells, Cultured (PMID 26784856)
- the compound results in increased cell population proliferation, in Femur, Osteoclasts (PMID 26792726)
- the compound results in increased cell population proliferation, in B-Lymphocytes, Cells, Cultured (PMID 28499610)
- the compound results in increased cell population proliferation, in Liver, Kupffer Cells (PMID 28500084)
- the compound results in increased cell population proliferation, in B-Lymphocytes (PMID 29655912)
- the compound results in increased cell population proliferation, in Spleen, Cells (PMID 33226166)
- MYD88 protein affects the reaction [[TNFAIP3 gene mutant form results in increased susceptibility to the compound] which results in increased cell population proliferation], in Bone Marrow, Mast Cells, Cells, Cultured (PMID 24453940)
- Niclosamide inhibits the reaction [the compound results in increased cell population proliferation], in Femur, Osteoclasts (PMID 26792726)
- rhein inhibits the reaction [the compound results in increased cell population proliferation], in Spleen, B-Lymphocytes, Cells, Cultured (PMID 26784856)
- [Silicon Dioxide analog co-treated with the compound] results in decreased cell population proliferation, in Kupffer Cells, Cell Line (PMID 24685903)
- Sodium Benzoate inhibits the reaction [the compound results in increased cell population proliferation], in Spleen, Cells, Cultured (PMID 26706697)
- [TNFAIP3 gene mutant form results in increased susceptibility to the compound] which results in increased cell population proliferation, in Bone Marrow, Mast Cells, Cells, Cultured (PMID 24453940)
- 2-chloro-5-nitrobenzanilide inhibits the reaction [Ursolic Acid inhibits the reaction [[IFNG protein co-treated with the compound] results in decreased cell projection]], in Microglia, Cell Line (PMID 37019307)
- [IFNG protein co-treated with the compound] results in decreased cell projection, in Microglia, Cell Line (PMID 37019307)
- [[IFNG protein co-treated with the compound] results in increased microglial cell activation] which results in decreased cell projection, in Microglia, Cell Line (PMID 37019307)
- IL4 protein inhibits the reaction [[IFNG protein co-treated with the compound] results in decreased cell projection], in Microglia, Cell Line (PMID 37019307)
- Ursolic Acid inhibits the reaction [[IFNG protein co-treated with the compound] results in decreased cell projection], in Microglia, Cell Line (PMID 37019307)
- 1-(2-(3-(4-methoxyphenyl)propoxy)-4-methoxyphenylethyl)-1H-imidazole inhibits the reaction [[the compound affects cellular calcium ion homeostasis] which results in increased abundance of Calcium], in Microglia, Cell Line, Transformed, Intracellular Space (PMID 27246103)
- 9-phenanthrol promotes the reaction [[the compound affects cellular calcium ion homeostasis] which results in increased abundance of Calcium], in Microglia, Cell Line, Transformed, Intracellular Space (PMID 27246103)
- Diazoxide inhibits the reaction [[the compound affects cellular calcium ion homeostasis] which results in increased abundance of Calcium], in Microglia, Cell Line, Transformed, Intracellular Space (PMID 27246103)
- ethyl 6-(N-(2-chloro-4-fluorophenyl)sulfamoyl)cyclohex-1-ene-1-carboxylate inhibits the reaction [[the compound affects cellular calcium ion homeostasis] which results in increased abundance of Calcium], in Microglia, Cell Line, Transformed, Intracellular Space (PMID 27246103)
- Glyburide promotes the reaction [[the compound affects cellular calcium ion homeostasis] which results in increased abundance of Calcium], in Microglia, Cell Line, Transformed, Intracellular Space (PMID 27246103)
- the compound affects cellular calcium ion homeostasis, in Microglia, Cell Line, Transformed (PMID 27246103)
- [the compound affects cellular calcium ion homeostasis] which results in increased abundance of Calcium, in Microglia, Cell Line, Transformed, Intracellular Space (PMID 27246103)
- 3-methyladenine inhibits the reaction [anemoside B4 inhibits the reaction [the compound results in decreased cellular metabolic process]], in Hepatocytes, Cells, Cultured (PMID 34051206)
- anemoside B4 inhibits the reaction [the compound results in decreased cellular metabolic process], in Hepatocytes, Cells, Cultured (PMID 34051206)
- beta-amyrin inhibits the reaction [[the compound co-treated with IFNG protein] results in decreased cellular metabolic process], in Brain, Microglia, Cells, Cultured (PMID 29501766)
- [the compound co-treated with IFNG protein] results in decreased cellular metabolic process, in Brain, Microglia, Cells, Cultured (PMID 29501766)
- the compound results in decreased cellular metabolic process, in Pulmonary Alveoli, Macrophages, Cell Line (PMID 33109608)
- the compound results in decreased cellular metabolic process, in Hepatocytes, Cells, Cultured (PMID 34051206)
- the compound results in increased cellular metabolic process, in Bone Marrow, Dendritic Cells, Cells, Cultured (PMID 33049506)
- MIR99B mRNA affects the reaction [the compound results in decreased cellular metabolic process], in Pulmonary Alveoli, Macrophages, Cell Line (PMID 33109608)
- MIR99B mRNA affects the reaction [RELA protein affects the reaction [the compound results in decreased cellular metabolic process]], in Pulmonary Alveoli, Macrophages, Cell Line (PMID 33109608)
- PRDM1 protein inhibits the reaction [the compound results in decreased cellular metabolic process], in Pulmonary Alveoli, Macrophages, Cell Line (PMID 33109608)
- RELA protein affects the reaction [the compound results in decreased cellular metabolic process], in Pulmonary Alveoli, Macrophages, Cell Line (PMID 33109608)
- [sodium arsenite results in increased abundance of Arsenic] inhibits the reaction [the compound results in increased cellular metabolic process], in Bone Marrow, Dendritic Cells, Cells, Cultured (PMID 33049506)
- kaempferol inhibits the reaction [the compound affects cellular nitric oxide homeostasis], in Macrophages, Cell Line, Tumor (PMID 36243145)
- the compound affects cellular nitric oxide homeostasis, in Macrophages, Cell Line, Tumor (PMID 36243145)
- 4-(4-fluorophenyl)sulfonyl-5-methylthio-2-phenyloxazole analog inhibits the reaction [[Palmitic Acid co-treated with the compound] affects cellular respiration], in Macrophages, Cells, Cultured, Mitochondria (PMID 29650965)
- 4-(4-fluorophenyl)sulfonyl-5-methylthio-2-phenyloxazole inhibits the reaction [[Palmitic Acid co-treated with the compound] affects cellular respiration], in Macrophages, Cells, Cultured, Mitochondria (PMID 29650965)
- [the compound co-treated with Adenosine Diphosphate] results in decreased cellular respiration, in Liver, Mitochondria (PMID 36725022)
- [MYH6 protein modified form co-treated with the compound co-treated with protosappanin A] affects cellular respiration, in Spleen, Dendritic Cells (PMID 31078745)
- [Palmitic Acid co-treated with the compound] results in decreased cellular respiration, in Macrophages, Cells, Cultured, Mitochondria (PMID 29650965)
- [ethion co-treated with the compound] results in increased cellular response to DNA damage stimulus, in Blood (PMID 30225615)
- [the compound co-treated with Galactosamine] results in increased cellular response to DNA damage stimulus, in Liver (PMID 32453893)
- the compound results in increased cellular response to DNA damage stimulus, in RAW 264.7 Cells (PMID 30261164)
- the compound results in increased cellular response to DNA damage stimulus, in Blood (PMID 30225615)
- S-allylcysteine inhibits the reaction [[the compound co-treated with Galactosamine] results in increased cellular response to DNA damage stimulus], in Liver (PMID 32453893)
- sesamol inhibits the reaction [the compound results in increased cellular response to DNA damage stimulus], in RAW 264.7 Cells (PMID 30261164)
- zinc protoporphyrin inhibits the reaction [sesamol inhibits the reaction [the compound results in increased cellular response to DNA damage stimulus]], in RAW 264.7 Cells (PMID 30261164)
- dimemorfan inhibits the reaction [the compound results in increased cellular response to lipopolysaccharide], in Microglia, Cell Line (PMID 18500357)
- the compound results in increased cellular response to lipopolysaccharide, in Microglia, Cell Line (PMID 18500357)
- the compound results in increased cellular response to oxidative stress, in Lung (PMID 31804693)
- the compound results in increased cellular response to oxidative stress, in Microglia, Cell Line (PMID 36671029)
- [the compound results in increased cellular response to oxidative stress] which results in increased abundance of Malondialdehyde, in Lung (PMID 31804693)
- spinasterol inhibits the reaction [the compound results in increased cellular response to oxidative stress], in Microglia, Cell Line (PMID 36671029)
- stigmast-7-enol inhibits the reaction [the compound results in increased cellular response to oxidative stress], in Microglia, Cell Line (PMID 36671029)
- Zinc Oxide promotes the reaction [the compound results in increased cellular response to oxidative stress], in Lung (PMID 31804693)
- Zinc Oxide promotes the reaction [[the compound results in increased cellular response to oxidative stress] which results in increased abundance of Malondialdehyde], in Lung (PMID 31804693)
- caryophyllene inhibits the reaction [[the compound co-treated with Dietary Fats] results in decreased cholesterol homeostasis], in Serum (PMID 28624443)
- caryophyllene inhibits the reaction [[[the compound co-treated with Dietary Fats] results in decreased cholesterol homeostasis] which results in increased abundance of Cholesterol], in Serum (PMID 28624443)
- [the compound co-treated with Dietary Fats] results in decreased cholesterol homeostasis, in Serum (PMID 28624443)
- [[the compound co-treated with Dietary Fats] results in decreased cholesterol homeostasis] which results in increased abundance of Cholesterol, in Serum (PMID 28624443)
- 3-(4-chlorophenylselanyl)-1-methyl-1H-indole inhibits the reaction [[the compound affects creatinine metabolic process] which results in increased abundance of Creatinine] (PMID 33038329)
- 6-chloro-2,3,4,9-tetrahydro-1H-carbazole-1-carboxamide inhibits the reaction [catalpol inhibits the reaction [[the compound affects creatinine metabolic process] which results in increased abundance of Creatinine]], in Serum (PMID 37436358)
- catalpol inhibits the reaction [[the compound affects creatinine metabolic process] which results in increased abundance of Creatinine], in Serum (PMID 37436358)
- Dexamethasone inhibits the reaction [[[IL10 protein co-treated with the compound] affects creatinine metabolic process] which results in increased abundance of Creatinine], in Serum (PMID 37177863)
- Dexamethasone inhibits the reaction [[the compound affects creatinine metabolic process] which results in increased abundance of Creatinine], in Serum (PMID 37177863)
- [IL10 protein co-treated with the compound] affects creatinine metabolic process, in Serum (PMID 37177863)
- [[IL10 protein co-treated with the compound] affects creatinine metabolic process] which results in increased abundance of Creatinine, in Serum (PMID 37177863)
- the compound affects creatinine metabolic process (PMID 33038329)
- the compound affects creatinine metabolic process, in Serum (PMID 37177863, 37436358)
- the compound affects creatinine metabolic process, in Kidney (PMID 36807594)
- [the compound affects creatinine metabolic process] which results in increased abundance of Creatinine (PMID 33038329)
- [the compound affects creatinine metabolic process] which results in increased abundance of Creatinine, in Serum (PMID 37177863, 37436358)
- [the compound affects creatinine metabolic process] which results in increased abundance of Creatinine, in Kidney (PMID 36807594)
- protocatechuic acid inhibits the reaction [[the compound affects creatinine metabolic process] which results in increased abundance of Creatinine], in Kidney (PMID 36807594)
- [TLR4 protein co-treated with TNFRSF1A protein] affects the reaction [[[IL10 protein co-treated with the compound] affects creatinine metabolic process] which results in increased abundance of Creatinine], in Serum (PMID 37177863)
- [TLR4 protein co-treated with TNFRSF1A protein] affects the reaction [[the compound affects creatinine metabolic process] which results in increased abundance of Creatinine], in Serum (PMID 37177863)
- balanophonin inhibits the reaction [[the compound results in increased cyclooxygenase pathway] which results in increased secretion of Dinoprostone], in RAW 264.7 Cells (PMID 21191767)
- isolariciresinol inhibits the reaction [[the compound results in increased cyclooxygenase pathway] which results in increased secretion of Dinoprostone], in RAW 264.7 Cells (PMID 21191767)
- [the compound results in increased cyclooxygenase pathway] which results in increased secretion of Dinoprostone, in RAW 264.7 Cells (PMID 21191767)
- pinoresinol inhibits the reaction [[the compound results in increased cyclooxygenase pathway] which results in increased secretion of Dinoprostone], in RAW 264.7 Cells (PMID 21191767)
- syringaresinol inhibits the reaction [[the compound results in increased cyclooxygenase pathway] which results in increased secretion of Dinoprostone], in RAW 264.7 Cells (PMID 21191767)
- [Galactosamine co-treated with the compound] results in increased cysteine-type endopeptidase activity, in Liver (PMID 31445927)
- idelalisib promotes the reaction [[Galactosamine co-treated with the compound] results in increased cysteine-type endopeptidase activity], in Liver (PMID 31445927)
- Miransertib promotes the reaction [[Galactosamine co-treated with the compound] results in increased cysteine-type endopeptidase activity], in Liver (PMID 31445927)
- dimemorfan inhibits the reaction [the compound results in increased cytokine production involved in inflammatory response], in Plasma (PMID 18500357)
- ginsenoside Re inhibits the reaction [the compound results in increased cytokine production involved in inflammatory response], in Peritoneum, Macrophages (PMID 22849695)
- the compound results in increased cytokine production involved in inflammatory response, in Plasma (PMID 18500357)
- the compound results in increased cytokine production involved in inflammatory response, in Peritoneum, Macrophages (PMID 22849695)
- the compound results in increased cytokine production involved in inflammatory response, in RAW 264.7 Cells (PMID 35279615)
- loganin inhibits the reaction [the compound results in increased cytokine production involved in inflammatory response], in RAW 264.7 Cells (PMID 35279615)
- morroniside inhibits the reaction [the compound results in increased cytokine production involved in inflammatory response], in RAW 264.7 Cells (PMID 35279615)
- 8-oxoberberine inhibits the reaction [[the compound co-treated with Galactosamine] results in decreased cytoplasmic sequestering of NF-kappaB], in Liver (PMID 35691465)
- Berberine inhibits the reaction [[the compound co-treated with Galactosamine] results in decreased cytoplasmic sequestering of NF-kappaB], in Liver (PMID 35691465)
- [the compound co-treated with Galactosamine] results in decreased cytoplasmic sequestering of NF-kappaB, in Liver (PMID 35691465)
- Silymarin inhibits the reaction [[the compound co-treated with Galactosamine] results in decreased cytoplasmic sequestering of NF-kappaB], in Liver (PMID 35691465)
- [MYH6 protein modified form co-treated with the compound co-treated with protosappanin A] affects dendritic cell proliferation, in Spleen, Dendritic Cells (PMID 31078745)
- 6-chloro-2,3,4,9-tetrahydro-1H-carbazole-1-carboxamide inhibits the reaction [[the compound results in increased detection of oxidative stress] which results in increased abundance of Malondialdehyde], in Kidney (PMID 37436358)
- catalpol inhibits the reaction [[the compound results in increased detection of oxidative stress] which results in increased abundance of Malondialdehyde], in Kidney (PMID 37436358)
- ganoderic acid A inhibits the reaction [[the compound results in increased detection of oxidative stress] which affects regulation of mitochondrial membrane potential], in Skull, Osteoblasts, Cell Line, Transformed, Mitochondria (PMID 39111524)
- ganoderic acid A inhibits the reaction [[[the compound results in increased detection of oxidative stress] which affects regulation of mitochondrial membrane potential] which results in increased membrane depolarization], in Skull, Osteoblasts, Cell Line, Transformed, Mitochondria (PMID 39111524)
- ganoderic acid A inhibits the reaction [[the compound results in increased detection of oxidative stress] which results in increased abundance of 5-(6'-triphenylphosphoniumhexyl)-5,6-dihydro-6-phenyl-3,8-phenanthridinediammine], in Skull, Osteoblasts, Cell Line, Transformed, Mitochondria (PMID 39111524)
- ganoderic acid A inhibits the reaction [[the compound results in increased detection of oxidative stress] which results in increased abundance of Reactive Oxygen Species], in Skull, Osteoblasts, Cell Line, Transformed (PMID 39111524)
- ganoderic acid A inhibits the reaction [[the compound results in increased detection of oxidative stress] which results in increased membrane depolarization], in Skull, Osteoblasts, Cell Line, Transformed, Mitochondria (PMID 39111524)
- the compound results in increased detection of oxidative stress, in Microglia, Cells, Cultured (PMID 32247534)
- the compound results in increased detection of oxidative stress, in Liver (PMID 36725022)
- the compound results in increased detection of oxidative stress, in Kidney (PMID 36807594, 37436358)
- the compound results in increased detection of oxidative stress, in Skull, Osteoblasts, Cell Line, Transformed (PMID 39111524)

Compound: Lipopolysaccharides (MeSH D008070)
